Organism: Geobacillus thermodenitrificans (strain NG80-2)

Member: Bifunctional protein GlmU, gene glmU (GTNG_0043), UniProt A4IJC6, EC 2.7.7.23, 2.3.1.157
  alpha-D-glucosamine 1-phosphate + acetyl-CoA = N-acetyl-alpha-D-glucosamine 1-phosphate + CoA + H(+) [RHEA:13725]
  N-acetyl-alpha-D-glucosamine 1-phosphate + UTP + H(+) = UDP-N-acetyl-alpha-D-glucosamine + diphosphate [RHEA:13509]
  Cofactors: Mg(2+)
  Location: Cytoplasm
  Function: Catalyzes the last two sequential reactions in the de novo biosynthetic pathway for UDP-N-acetylglucosamine (UDP-GlcNAc). The C-terminal domain catalyzes the transfer of acetyl group from acetyl coenzyme A to glucosamine-1-phosphate (GlcN-1-P) to produce N-acetylglucosamine-1-phosphate (GlcNAc-1-P), which is converted into UDP-GlcNAc by the transfer of uridine 5-monophosphate (from uridine 5-triphosphate), a reaction catalyzed by the N-terminal domain.
  Evidence for the pathway: by sequence model

Pathway: LPS lipid A biosynthesis (bacterial outer membrane biogenesis) in Geobacillus thermodenitrificans (strain NG80-2).
